Left side:
- (E)-caffeoyl-AMP [trans-caffeoyl-AMP(1−)]: CHEBI:192349; formula C19H19N5O10P, charge -1; SMILES Nc1ncnc2c1ncn2[C@@H]1O[C@H](COP(=O)([O-])OC(=O)/C=C/c2ccc(O)c(O)c2)[C@@H](O)[C@H]1O
- CoA [coenzyme A(4−)]: CHEBI:57287; formula C21H32N7O16P3S, charge -4; SMILES CC(C)(COP(=O)([O-])OP(=O)([O-])OC[C@H]1O[C@@H](n2cnc3c(N)ncnc32)[C@H](O)[C@@H]1OP(=O)([O-])[O-])[C@@H](O)C(=O)NCCC(=O)NCCS
Right side:
- (E)-caffeoyl-CoA [trans-caffeoyl-CoA(4−)]: CHEBI:87136; formula C30H38N7O19P3S, charge -4; SMILES CC(C)(COP(=O)([O-])OP(=O)([O-])OC[C@H]1O[C@@H](n2cnc3c(N)ncnc32)[C@H](O)[C@@H]1OP(=O)([O-])[O-])[C@@H](O)C(=O)NCCC(=O)NCCSC(=O)/C=C/c1ccc(O)c(O)c1
- AMP [adenosine 5'-monophosphate(2−)]: CHEBI:456215; formula C10H12N5O7P, charge -2; SMILES Nc1ncnc2c1ncn2[C@@H]1O[C@H](COP(=O)([O-])[O-])[C@@H](O)[C@H]1O
- H(+) [hydron]: CHEBI:15378; formula H, charge 1; SMILES [H+]
Reaction SMILES (left to right): NC1=NC=NC2=C1N=CN2[C@@H]1O[C@H](COP(=O)([O-])OC(=O)/C=C/C2=CC=C(O)C(O)=C2)[C@@H](O)[C@H]1O.CC(C)(COP(=O)([O-])OP(=O)([O-])OC[C@H]1O[C@@H](N2C=NC3=C2N=CN=C3N)[C@H](O)[C@@H]1OP(=O)([O-])[O-])[C@@H](O)C(=O)NCCC(=O)NCCS>>CC(C)(COP(=O)([O-])OP(=O)([O-])OC[C@H]1O[C@@H](N2C=NC3=C2N=CN=C3N)[C@H](O)[C@@H]1OP(=O)([O-])[O-])[C@@H](O)C(=O)NCCC(=O)NCCSC(=O)/C=C/C1=CC(O)=C(O)C=C1.NC1=NC=NC2=C1N=CN2[C@@H]1O[C@H](COP(=O)([O-])[O-])[C@@H](O)[C@H]1O.[H+]
Status: approved, chemically balanced.

Enzymes curated in Swiss-Prot (11 proteins, 3 organisms):
- Nicotiana tabacum (Common tobacco): 4CL2, 4-coumarate--CoA ligase 2 (O24146; physiological direction left-to-right; experimental; PMID:26412334)
- Arabidopsis thaliana (Mouse-ear cress): 4CL1, 4-coumarate--CoA ligase 1 (Q42524; physiological direction left-to-right; curator inference; PMID:10417722); 4CLL6, 4-coumarate--CoA ligase-like 6 (Q84P24; physiological direction left-to-right; curator inference; PMID:24838974); 4CL4, 4-coumarate--CoA ligase 4 (Q9LU36; physiological direction left-to-right; curator inference; PMID:14769935); 4CL2, 4-coumarate--CoA ligase 2 (Q9S725; physiological direction left-to-right; curator inference; PMID:10417722); 4CL3, 4-coumarate--CoA ligase 3 (Q9S777; physiological direction left-to-right; curator inference; PMID:10417722)
- Oryza sativa subsp. japonica (Rice): 4CL1, 4-coumarate--CoA ligase 1 (P17814; physiological direction left-to-right; curator inference; PMID:21807887, PMID:23246835); 4CL2, 4-coumarate--CoA ligase 2 (Q42982; physiological direction left-to-right; curator inference; PMID:21807887, PMID:23246835); 4CL4, 4-coumarate--CoA ligase 4 (Q67W82; physiological direction left-to-right; curator inference; PMID:21807887, PMID:23246835); 4CL3, 4-coumarate--CoA ligase 3 (Q6ETN3; physiological direction left-to-right; curator inference; PMID:21807887, PMID:23246835); 4CL5, 4-coumarate--CoA ligase 5 (Q6ZAC1; physiological direction left-to-right; curator inference; PMID:21807887, PMID:23246835)

Literature: PMID:26412334

These participants make up RHEA:72435: (E)-caffeoyl-AMP + CoA = (E)-caffeoyl-CoA + AMP + H(+)
Comment: RHEA:72435 part of RHEA:36299
Specific form of: an acyl-AMP + CoA = an acyl-CoA + AMP + H(+) (RHEA:56904)
